Pathway: phosphatidylethanolamine biosynthesis
Organism: Salmonella arizonae (strain ATCC BAA-731 / CDC346-86 / RSK2980)

Class: Phospholipid metabolism

Sub-pathway: phosphatidylethanolamine from CDP-diacylglycerol
Step 2 of 2: Phosphatidylserine decarboxylase proenzyme, gene psd (SARI_03283), UniProt A9MFQ0, EC 4.1.1.65
  a 1,2-diacyl-sn-glycero-3-phospho-L-serine + H(+) = a 1,2-diacyl-sn-glycero-3-phosphoethanolamine + CO2 [RHEA:20828]
  Cofactors: pyruvate
  Location: Cell membrane; Peripheral membrane protein
  Function: Catalyzes the formation of phosphatidylethanolamine (PtdEtn) from phosphatidylserine (PtdSer).
  Evidence for the pathway: by sequence model
